Organism: Homo sapiens
Source: TRRUST v2
Content: regulatory links found by sentence-based text mining and checked by hand

Repressed targets (1):
- MAP1A (microtubule associated protein 1A): PMID 12411430

Targets, direction not stated (2):
- FGF1 (fibroblast growth factor 1): PMID 22415835
- IL5RA (interleukin 5 receptor subunit alpha): PMID 10330134, 10706293

Transcription factor: RFX3 (regulatory factor X3)
